MNXR99377: Peroxisomal lumped long chain fatty acid oxidation

Reaction: NADH (MNXM10) + propanoyl-CoA (MNXM1364266) + C13 (trimethyl) fatty acyl-coa (MNXM164613) + H2O2 (MNXM732620) = pristanoyl-CoA (MNXM1363884) + CoA (MNXM727276) + O2 (MNXM735438) + NAD(+) (MNXM8) + H2O (WATER)
Not balanced or not checked.
Compounds:
- NADH (MNXM10; chebi:57945), C21H27N7O14P2, charge -2, SMILES NC(=O)C1=CN([C@@H]2O[C@H](COP(=O)([O-])OP(=O)([O-])OC[C@H]3O[C@@H](N4C=NC5=C4N=CN=C5N)[C@H](O)[C@@H]3O)[C@@H](O)[C@H]2O)C=CC1
- propanoyl-CoA (MNXM1364266; chebi:57392), C24H36N7O17P3S, charge -4, SMILES CCC(=O)SCCNC(=O)CCNC(=O)[C@H](O)C(C)(C)COP(=O)([O-])OP(=O)([O-])OC[C@H]1O[C@@H](N2C=NC3=C2N=CN=C3N)[C@H](O)[C@@H]1OP(=O)([O-])[O-]
- C13 (trimethyl) fatty acyl-coa (MNXM164613; biggM:c13_trimethylcoa)
- H2O2 (MNXM732620; chebi:16240), H2O2, charge 0, SMILES [H]OO[H]
- pristanoyl-CoA (MNXM1363884; chebi:77250), C40H68N7O17P3S, charge -4, SMILES CC(C)CCCC(C)CCCC(C)CCCC(C)C(=O)SCCNC(=O)CCNC(=O)[C@H](O)C(C)(C)COP(=O)([O-])OP(=O)([O-])OC[C@H]1O[C@@H](N2C=NC3=C2N=CN=C3N)[C@H](O)[C@@H]1OP(=O)([O-])[O-]
- CoA (MNXM727276; chebi:57287), C21H32N7O16P3S, charge -4, SMILES CC(C)(COP(=O)([O-])OP(=O)([O-])OC[C@H]1O[C@@H](N2C=NC3=C2N=CN=C3N)[C@H](O)[C@@H]1OP(=O)([O-])[O-])[C@@H](O)C(=O)NCCC(=O)NCCS
- O2 (MNXM735438; chebi:15379), O2, charge 0, SMILES O=O
- NAD(+) (MNXM8; chebi:57540), C21H26N7O14P2, charge -1, SMILES NC(=O)C1=CC=C[N+]([C@@H]2O[C@H](COP(=O)([O-])OP(=O)([O-])OC[C@H]3O[C@@H](N4C=NC5=C4N=CN=C5N)[C@H](O)[C@@H]3O)[C@@H](O)[C@H]2O)=C1
- H2O (WATER; mnx:WATER), H2O, charge 0, SMILES [H]O[H]

The same reaction in each source database:
- BiGG FAOXCPRIST1x (Peroxisomal lumped long chain fatty acid oxidation): Hydrogen peroxide + H+ + Nicotinamide adenine dinucleotide - reduced + Propanoyl-CoA + C13 (trimethyl) fatty acyl-coa = Coenzyme A + H2O H2O + Nicotinamide adenine dinucleotide + O2 O2 + Pristanoyl-CoA; 2,6,10,14-tetramethylpentadecanoyl-CoA
